PCDHGA2 (Homo sapiens): relations recorded in Comparative Toxicogenomics Database
Gene-to-gene relations here were derived automatically, often by joining two papers through a shared chemical. They need not mean that one gene acts on the other.

PCDHGA2 has its expression controlled by INS [PMID 28628672].
PCDHGA2 is affected by 3-isobutyl-1-methyl-7H-xanthine [PMID 28628672]; 4,4'-sulfonyldiphenol [PMID 28628672]; CGP 52608 [PMID 28238834]; N(alpha)-methyl-L-tryptophan [PMID 31054353]; aflatoxin B1 [PMID 27153756]; arsenite(3-) [PMID 23974009]; benzatropine [PMID 34122009]; benzo[a]pyrene [PMID 27901495]; bisphenol A [PMID 28628672]; dexamethasone [PMID 28628672]; diallyl trisulfide [PMID 34995734]; doxorubicin [PMID 29803840]; indometacin [PMID 28628672]; valproic acid [PMID 29154799].
PCDHGA2 is in a complex with RORA.